TRIB3: pathway-derived functional interactions
Reactome functional interaction network. Organism: Homo sapiens.

TRIB3 inhibits (-) [inhibition] MAPKAP1, MLST8, MTOR, PRR5, RICTOR.
TRIB3 inhibits (-) and is acted on by [activation, expression control, inhibition] CEBPB.
TRIB3 inhibits (-) and is acted on by [activation, inhibition] ATF3, ATF4.
TRIB3 is acted on by [expression control] EP300, MAFK, RELA.
TRIB3 is functionally linked, without direction, to [same complex, same reaction, shared input] AKT1.
TRIB3 is functionally linked, without direction, to [same complex] AKT2.